4-methoxycinnamate methyl ester
Homo sapiens, Comparative Toxicogenomics Database, MeSH C082164

4-methoxycinnamate methyl ester results in increased expression of mRNA:
- NDP (PMID 19442820)

Interactions in context:
- 4-methoxycinnamate methyl ester promotes the reaction [Thapsigargin results in decreased expression of ATP6V0D2 mRNA] (PMID 19442820)
- [Thapsigargin co-treated with 4-methoxycinnamate methyl ester] results in decreased expression of BET1 mRNA (PMID 19442820)
- [Thapsigargin co-treated with 4-methoxycinnamate methyl ester] results in increased expression of CDC20 mRNA (PMID 19442820)
- 4-methoxycinnamate methyl ester promotes the reaction [Thapsigargin results in increased expression of CDK2 mRNA] (PMID 19442820)
- [Thapsigargin co-treated with 4-methoxycinnamate methyl ester] results in decreased expression of CTF1 mRNA (PMID 19442820)
- 4-methoxycinnamate methyl ester promotes the reaction [Thapsigargin results in decreased expression of CXCL2 mRNA] (PMID 19442820)
- 4-methoxycinnamate methyl ester promotes the reaction [Thapsigargin results in decreased expression of DAP mRNA] (PMID 19442820)
- 4-methoxycinnamate methyl ester promotes the reaction [Thapsigargin results in decreased expression of DNAJB11 mRNA] (PMID 19442820)
- 4-methoxycinnamate methyl ester promotes the reaction [Thapsigargin results in increased expression of DPYSL4 mRNA] (PMID 19442820)
- 4-methoxycinnamate methyl ester promotes the reaction [Thapsigargin results in decreased expression of ELMO2 mRNA] (PMID 19442820)
- 4-methoxycinnamate methyl ester promotes the reaction [Thapsigargin results in decreased expression of FLRT2 mRNA] (PMID 19442820)
- 4-methoxycinnamate methyl ester promotes the reaction [Thapsigargin results in decreased expression of FLT4 mRNA] (PMID 19442820)
- 4-methoxycinnamate methyl ester promotes the reaction [Thapsigargin results in decreased expression of GSR mRNA] (PMID 19442820)
- 4-methoxycinnamate methyl ester promotes the reaction [Thapsigargin results in decreased expression of HSP90B1 mRNA] (PMID 19442820)
- 4-methoxycinnamate methyl ester promotes the reaction [Thapsigargin results in increased expression of HSPE1 mRNA] (PMID 19442820)
- 4-methoxycinnamate methyl ester promotes the reaction [Thapsigargin results in decreased expression of IL21R mRNA] (PMID 19442820)
- [Thapsigargin co-treated with 4-methoxycinnamate methyl ester] results in increased expression of KIF15 mRNA (PMID 19442820)
- 4-methoxycinnamate methyl ester promotes the reaction [Thapsigargin results in increased expression of KIF20B mRNA] (PMID 19442820)
- 4-methoxycinnamate methyl ester inhibits the reaction [Thapsigargin results in increased expression of KIF2C mRNA] (PMID 19442820)
- [Thapsigargin co-treated with 4-methoxycinnamate methyl ester] results in decreased expression of MAP2K5 mRNA (PMID 19442820)
- 4-methoxycinnamate methyl ester promotes the reaction [Thapsigargin results in decreased expression of MAX mRNA] (PMID 19442820)
- 4-methoxycinnamate methyl ester promotes the reaction [Thapsigargin results in decreased expression of MFN1 mRNA] (PMID 19442820)
- 4-methoxycinnamate methyl ester promotes the reaction [Thapsigargin results in decreased expression of MRPL45 mRNA] (PMID 19442820)
- 4-methoxycinnamate methyl ester promotes the reaction [Thapsigargin results in decreased expression of MRRF mRNA] (PMID 19442820)
- 4-methoxycinnamate methyl ester promotes the reaction [Thapsigargin results in decreased expression of PDCD10 mRNA] (PMID 19442820)
- [Thapsigargin co-treated with 4-methoxycinnamate methyl ester] results in increased expression of PLK1 mRNA (PMID 19442820)
- 4-methoxycinnamate methyl ester promotes the reaction [Thapsigargin results in increased expression of PLK4 mRNA] (PMID 19442820)
- 4-methoxycinnamate methyl ester promotes the reaction [Thapsigargin results in decreased expression of PRDX5 mRNA] (PMID 19442820)
- 4-methoxycinnamate methyl ester promotes the reaction [Thapsigargin results in decreased expression of PTGS2 mRNA] (PMID 19442820)
- 4-methoxycinnamate methyl ester promotes the reaction [Thapsigargin results in decreased expression of PTX3 mRNA] (PMID 19442820)
- 4-methoxycinnamate methyl ester promotes the reaction [Thapsigargin results in increased expression of SCN2A mRNA] (PMID 19442820)
- 4-methoxycinnamate methyl ester promotes the reaction [Thapsigargin results in decreased expression of SFXN4 mRNA] (PMID 19442820)
